Regulon: SdhR2 regulon
Organism: Geobacter sulfurreducens PCA
Source: RegPrecise 3
Regulator type: Transcription factor
Size: 29 genes in 9 operons
Method: comparative genomics reconstruction; positions are relative to the first gene's start codon
Biological process: Tricarboxylic acid cycle
Regulator family: GntR/Others
Regulator locus tag: GSU3370
Regulog: SdhR2 - Desulfuromonadales

Regulated operons:
Operon acnB
  Site: TTGTATACAGTATCCAT at -96 (score 5.7)
  acnB (GSU1660): Aconitate hydratase 2 (EC 4.2.1.3) / 2-methylisocitrate dehydratase (EC 4.2.1.99)
Operon gltA
  Site: TTGTATACAGTATACTA at -213 (score 6.2)
  gltA (GSU1106): Citrate synthase (si) (EC 2.3.3.1)
Operon sdhC-sdhA-frdB
  Site: TAGTATACAGTATACAG at -236 (score 5.9)
  sdhC (GSU1176): Succinate dehydrogenase cytochrome b558 subunit
  sdhA (GSU1177): Succinate dehydrogenase flavoprotein subunit (EC 1.3.99.1)
  frdB (GSU1178): Succinate dehydrogenase iron-sulfur protein (EC 1.3.99.1)
Operon sfrB
  Site: GTGCATACTGTATACAC at -99 (score 5.9)
  sfrB (GSU0510): Fe(III) reductase, beta subunit
Operon icd-mdh-Gura_2192-Gura_2191-Gura_2190-Gura_2189
  Site: TTGTATACTGTATACAA at -192 (score 6.8)
  icd (GSU1465): Isocitrate dehydrogenase [NADP] (EC 1.1.1.42); Monomeric isocitrate dehydrogenase [NADP] (EC 1.1.1.42)
  mdh (GSU1466): Malate dehydrogenase (EC 1.1.1.37)
  Gura_2192 (GSU1467): 2-oxoglutarate oxidoreductase, delta subunit, putative (EC 1.2.7.3)
  Gura_2191 (GSU1468): 2-oxoglutarate oxidoreductase, alpha subunit (EC 1.2.7.3)
  Gura_2190 (GSU1469): 2-oxoglutarate oxidoreductase, beta subunit (EC 1.2.7.3)
  Gura_2189 (GSU1470): 2-oxoglutarate oxidoreductase, gamma subunit (EC 1.2.7.3)
Operon nuoA-1-nuoB-nuoC-nouD-nuoE-1-nouF-Gura_4238-nuoH-1-nuoI-1-nuoJ-nuoK-nuoL-1-nuoM-1-nuoN-2
  Site: TTGTATACAGTATACGC at -102 (score 5.9)
  nuoA-1 (GSU0338): NADH ubiquinone oxidoreductase chain A (EC 1.6.5.3)
  nuoB (GSU0339): NADH-ubiquinone oxidoreductase chain B (EC 1.6.5.3)
  nuoC (GSU0340): NADH-ubiquinone oxidoreductase chain C (EC 1.6.5.3)
  nouD (GSU0341): NADH-ubiquinone oxidoreductase chain D (EC 1.6.5.3)
  nuoE-1 (GSU0342): NADH-ubiquinone oxidoreductase chain E (EC 1.6.5.3)
  nouF (GSU0343): NADH-ubiquinone oxidoreductase chain F (EC 1.6.5.3)
  Gura_4238 (GSU0344): NADH-ubiquinone oxidoreductase chain G (EC 1.6.5.3)
  nuoH-1 (GSU0345): NADH-ubiquinone oxidoreductase chain H (EC 1.6.5.3)
  nuoI-1 (GSU0346): NADH-ubiquinone oxidoreductase chain I (EC 1.6.5.3)
  nuoJ (GSU0347): NADH-ubiquinone oxidoreductase chain J (EC 1.6.5.3)
  nuoK (GSU0348): NADH-ubiquinone oxidoreductase chain K (EC 1.6.5.3)
  nuoL-1 (GSU0349): NADH-ubiquinone oxidoreductase chain L (EC 1.6.5.3)
  nuoM-1 (GSU0350): NADH-ubiquinone oxidoreductase chain M (EC 1.6.5.3)
  nuoN-2 (GSU0351): NADH-ubiquinone oxidoreductase chain N (EC 1.6.5.3)
Operon sdhR2
  Site: CTGTATACTGTATACAA at -44 (score 6.5)
  sdhR2 (GSU3370): Transcriptional regulator of central carbohydrate metabolism, GntR family
Operon Gura_4159
  Site: TTGTATACAGTATACAG at -247 (score 6.5)
  Gura_4159 (GSU3371): Sugar phosphate isomerases/epimerases
Operon hemL
  Site: GCGTATACTGTATACAA at -221 (score 5.9)
  hemL (GSU0337): Glutamate-1-semialdehyde aminotransferase (EC 5.4.3.8)
